# Ovarian clear cell carcinoma
Organism: Homo sapiens
Source: DisGeNet, disease

Members (3):
1. ARID1A, PPP2R1A, STK3